Organism: Mus musculus

Ligands in cell-cell communication lists:
- Choline: listed by MEBOCOST; metabolite transporter

Receptor: Slc44a1
Protein name: Choline transporter-like protein 1